AFG2 (SGD:S000004389)
GO-CAM causal activity model. Organism: Saccharomyces cerevisiae S288C.

Annotated activities:
- AFG2 has ATP hydrolysis activity [PMID 12006565]
- AFG2 acts in ribosomal large subunit biogenesis [PMID 17646390]
- AFG2 acts in response to xenobiotic stimulus [PMID 9341149]
Other statements:
- AFG2 (part of preribosome, large subunit precursor) [PMID 17646390]